SynGO synapse annotation of Erbb2
Organism: Mus musculus
Type: Gene Ontology causal activity model
Rationale: Fig.1: "Deletion of NRG/ErbB signaling increases removal of recycled receptor from the postsynaptic membrane" Fig.2: "Deletion of NRG/ErbB signaling increases AChR puncta containing recycled but not preexisting AChRs in the perisynaptic membrane." - "Genetic and pharmacological abolishment of ErbBs accelerates the migration of recycled receptors to the perisynaptic membrane" Fig.3: "Structural changes in erbb2/4-/- NMJs" - "High resolution confocal microscopy revealed that mutant mice often have small areas within the synaptic AChR cluster that are devoid of receptors, giving the cluster a perforated appearance (Fig. 3 b)... Receptor holes were covered by presynaptic terminal branches (Fig. 3 f), suggesting that receptor holes are not due to localized withdrawal of the nerve due to a presynaptic defect resulting from the lack of ErbB-dependent back-signaling onto the motor neurons (Bao et al., 2003). Thus, the modified distribution of AChRs is a direct consequence of the loss of NRG/ErbB signaling to the subsynaptic membrane." IGI: with Erbb4 "To examine whether ErbB-mediated signaling is, instead, involved in regulating the stability of postsynaptic AChRs at the NMJ, the sternomastoid muscle of wild-type and erbb2/4-/- mice (Escher et al., 2005) was labeled to saturation in vivo with fluorescent α-bungarotoxin (α-BTX)-Alexa 594, and the decline in fluorescence of labeled AChRs was monitored over time. In erbb2/4-/- NMJs the residual fluorescence normalized to that at the time of labeling was significantly lower than in wild-type synapses (Fig. 1 a; ~30% vs. 60% at 72 h). This indicates that the lack of ErbB-mediated signaling increases the rate of synaptic AChR removal.". Experimental description: "Erbb2/4-/- mice have been described previously"

Annotated activities:
1. activity of Erbb2 [confocal microscopy, knockout: PMID 22184199]
   part of: neurotransmitter receptor localization to postsynaptic specialization membrane (occurs in neuromuscular junction) [PMID 22184199]

Gene products: Erbb2